(S)-2-hydroxy-2-phenylacetate:acceptor 2-oxidoreductase
KEGG reaction R03793

Equation
(S)-Mandelate + Acceptor <=> alpha-Oxo-benzeneacetic acid + Reduced acceptor

Compounds
  Acceptor (C00028)
  Reduced acceptor (C00030)
  (S)-Mandelate (C01984, C8H8O3)
  alpha-Oxo-benzeneacetic acid (C02137, C8H6O3)

Substrate-product pairs
  (S)-Mandelate / alpha-Oxo-benzeneacetic acid (RC00240)

Enzymes
  (S)-mandelate dehydrogenase (EC 1.1.99.31)

Cross-references
  RHEA: 15752
